MNXR184504: reaction in the MetaNetX namespace

Reaction: (+)-artemisinate + Flavin + H2O = Reduced flavin + O2 + (+)-artemisinic aldehyde
Not balanced or not checked.
Compounds:
- (+)-artemisinate (MNXM13415; chebi:64782), C15H21O2, charge -1, SMILES C=C(C(=O)[O-])[C@@H]1CC[C@@H](C)[C@@H]2CCC(C)=C[C@@H]21
- Flavin (MNXM729101; seedM:cpd11630), C12H9N4O2*, charge 0, SMILES [*]N1C2=CC(C)=C(C)C=C2N=C2C(=O)NC(=O)N=C21
- H2O (WATER; mnx:WATER), H2O, charge 0, SMILES [H]O[H]
- Reduced flavin (MNXM728242; seedM:cpd21035), C12H11N4O2*, charge 0, SMILES [*]N1C2=CC(C)=C(C)C=C2NC2C(=O)NC(=O)N=C21
- O2 (MNXM735438; chebi:15379), O2, charge 0, SMILES O=O
- (+)-artemisinic aldehyde (MNXM8320; chebi:64688), C15H22O, charge 0, SMILES C=C(C=O)[C@@H]1CC[C@@H](C)[C@@H]2CCC(C)=C[C@@H]21

The same reaction in each source database:
- ModelSEED rxn42243: O2 + Reduced flavin + artemisinic aldehyde = H2O + 2 H+ + Flavin + artemisinate
